Relations of Homo sapiens MIR3156-1 in Comparative Toxicogenomics Database, through Pathway Commons

MIR3156-1 is affected by sodium arsenite [PMID 28972549].